Pathway figure: Proposed mechanism is depicting the effect of IMP inhibiting inflammatory effects
Paper: Imperatorin Interferes with LPS Binding to the TLR4 Co-Receptor and Activates the Nrf2 Antioxidative Pathway in RAW264.7 Murine Macrophage Cells. Mei-Hsuen Huang, et al. Antioxidants (Basel). 2021 Mar;10(3):362. PMC7997471, F5
Candidate Homo sapiens genes, from OCR of the figure and alias matching: CD14, LBP, TLR4, MYD88, JAK2, JAK1, KEAP1, STAT3, STAT1, SOD1, SOD2, CAT

Caption: The proposed mechanism is depicting the effect of IMP inhibiting inflammatory effects. IMP could interfere with the LPS binding to LBP, CD14, and MD-2 on the TLR4 co-receptor complex. Moreover, according to the previous reports described and the results in this manuscript, IMP attenuates the inflammatory effect cascade via inhibition of transcription factors including IκB/NF-κB, MAPK/AP-1, and JAKs/STATs inflammatory transcription factor signaling pathways. Moreover, IMP activates the antioxidative transcription factor Nrf2 signaling pathway in LPS-induced RAW264.7 murine macrophage cells.
